Pantothenate and coenzyme A biosynthesis
Organism: Saccharomyces cerevisiae. WikiPathways WP462.
Classified as: coenzyme A biosynthetic pathway; classic metabolic pathway

Coenzyme A is synthesized from pantothenate, which is made from beta-alanine and pantoate deriving from spermine and 2-keto-iosvalerate, respectively.

Interactions:
- Spermine biosynthesis leads to spermine
- spermine + (O₂, H₂O) is converted to 3-aminopropanal + (H₂O₂, spermidine) (catalysed by FSM1 (FMS1))
- 3-aminopropanal + (NAD+, H₂O) is converted to beta-alanine + NADH (catalysed by (ALD3, ALD2))
- beta-alanine + ATP + pantoate is converted to pantothenate + (diphosphate, AMP, H⁺) (catalysed by PAN6)
- pantothenate + ATP is converted to 4'-phosphopantothenate + (ADP, H⁺) (catalysed by CAB1)
- 4'-phosphopantothenate + (L-cysteine, CTP) leads to 4'-phospho-N-pantothenoylcysteine + (CMP, diphosphate) (catalysed by CAB2)
- 4'-phospho-N-pantothenoylcysteine is converted to pantetheine 4'-phosphate
- pantetheine 4'-phosphate + (ATP, H⁺) is converted to dephospho-CoA + diphosphate (catalysed by CAB4)
- dephospho-CoA + ATP is converted to Coenzyme A + (ADP, H⁺) (catalysed by CAB5)
- 2-keto-isovalerate + (H₂O, 5,10-methylene-THF) is converted to 2-dehydropantoate + THF (catalysed by ECM31)
- 2-dehydropantoate + (NADPH, H⁺) is converted to pantoate + NADP+ (catalysed by PAN5)

Genes and proteins (13): FMS1, ALD3, ALD2, PAN5, PAN6, ECM31, CAB1, SIS2, VHS3, CAB4, CAB5, CAB3, CAB2

Metabolites: 2-dehydropantoate (ChEBI 11561), H₂O (HMDB02111), pantothenate (ChEBI 29032), beta-alanine (ChEBI 57966), 2-keto-isovalerate (ChEBI 11851), 3-aminopropanal (HMDB01106), pantoate (ChEBI 15980), THF (KEGG Compound C03541), NADH (CAS 53-84-9), 5,10-methylene-THF (CAS 31690-11-6), NADPH (CAS 53-57-6), diphosphate (ChEBI 29888), AMP (ChEBI 456215), H₂O₂ (ChEBI 16240), spermine (CAS 71-44-3), H⁺ (ChEBI 15378), spermidine (ChEBI 57834), NADP+ (ChEBI 58349), O₂ (ChEBI 15379), NAD+ (ChEBI 57540), ATP (CAS 1927-31-7), pantetheine 4'-phosphate (ChEBI 61723), 4'-phosphopantothenate (ChEBI 10986), 4'-phospho-N-pantothenoylcysteine (ChEBI 59458), CMP (ChEBI 60377), L-cysteine (CAS 52-90-4), CO₂ (ChEBI 16526), ADP (CAS 58-64-0), dephospho-CoA (CAS 3633-59-8), Coenzyme A (CAS 64885-97-8), CTP (ChEBI 37563)

References:
- pantothenate and coenzyme A biosynthesis YeastPathways. URL https://pathway.yeastgenome.org/YEAST/NEW-IMAGE?type=NIL&object=HOMOCYS-CYS-CONVERT
- Aitken SM et al. (2004) Role of active-site residues Thr81, Ser82, Thr85, Gln157, and Tyr158 in yeast cystathionine beta-synthase catalysis and reaction specificity. Biochemistry. PMID 14967036
- Hansen J et al. (2000) Cysteine is essential for transcriptional regulation of the sulfur assimilation genes in Saccharomyces cerevisiae. Mol Gen Genet. PMID 10821189
- Hopwood EM et al. (2014) A role for glutamate-333 of Saccharomyces cerevisiae cystathionine γ-lyase as a determinant of specificity. Biochim Biophys Acta. PMID 24291053
- Thomas D et al. (1997) Metabolism of sulfur amino acids in Saccharomyces cerevisiae. Microbiol Mol Biol Rev. PMID 9409150